# HrcA regulon

Organism: Streptococcus uberis 0140J
Source: RegPrecise 3
Regulator type: Transcription factor
Regulation mode: repressor
Size: 6 genes in 3 operons
Method: comparative genomics reconstruction; positions are relative to the first gene's start codon

Regulated operons:
- hrcA-grpE-dnaK. Site: TTAGCAGTCTTAGCATCAGAGTGCTAA at -45 (score 7.1). Genes: hrcA (SUB1506): Heat shock response transcriptional regulator HrcA, HrcA family; grpE (SUB1505): Heat shock protein GrpE; dnaK (SUB1504): Chaperone protein DnaK.
- groS-groL. Site: TTGGCACTCTTTTTTAAAGAGTGCTAA at -63 (score 7.5). Genes: groS (SUB1742): Heat shock protein 60 family co-chaperone GroES; groL (SUB1741): Heat shock protein 60 family chaperone GroEL.
- clpL. Site: TTATCACTCTAAGTCACTAAGTGCTAA at -140 (score 6). Genes: clpL (SUB1281): ATP-dependent Clp protease, ATP-binding subunit.

Biological process: Heat shock response
Effector: Heat shock
Regulator family: HrcA
Regulator locus tag: SUB1506
Regulog: HrcA - Streptococcaceae
